Operon: metJ
Organism: Escherichia coli K-12 MG1655
Source: RegulonDB 14.5
Location: 4128078-4128395, reverse strand
Promoter sequences: the transcription start is the capital letter

Genes in order:
1. metJ (b3938): DNA-binding transcriptional repressor MetJ

Transcription units:
- metJ, from promoter metJp1, start -163 from metJ, sequence ttgtgttaatggacgtcaatacatctggacatctaaacttctttgcgtatagattgagcaAatcccaaatagccgttaaaa. Weak evidence, PMID 6094549, 6389545.
- metJ, from promoter metJp2 (sigma70), start -134 from metJ, sequence catctaaacttctttgcgtatagattgagcaaatcccaaatagccgttaaaattatatgcAttatcacgccgacaggtgca; repressed by [2Fe-2S] cluster. Weak evidence, PMID 6094549, 6389545.
- metJ, from promoter metJp3 (sigma70), start -71 from metJ, sequence atcacgccgacaggtgcattacacgatgtcacggtaacgcctgtacggtaaactatgcggGtttacggtcagtacccacat. Weak evidence, PMID 6094549, 6389545.
